Reaction: phosphatidyl-N,N-dimethylethanolamine (MNXM739987) [side 1] = phosphatidyl-N,N-dimethylethanolamine (MNXM739987) [side 2]
Mass and charge balanced. Transport between compartments.
Compounds:
- phosphatidyl-N,N-dimethylethanolamine (MNXM739987; chebi:17152), C9H16NO8P*2, charge 0, SMILES [*]C(=O)OCC(COP(=O)(O)OCCN(C)C)OC([*])=O

The same reaction in each source database:
- ModelSEED: Phosphatidyl-N-dimethylethanolamine [inside] = Phosphatidyl-N-dimethylethanolamine [outside]

Names: TR_met461_c_r

Source identifiers: ModelSEED rxn33048
MetaNetX MNXR180262
